MNXR132466: reaction in the MetaNetX namespace

Reaction: Met-enkephalin + H2O = L-phenylalanyl-L-methionine + L-tyrosylglycylglycine
Mass and charge balanced.
EC numbers: 3.4

The same reaction in each source database:
- Rhea 71483: Met-enkephalin + H2O = L-phenylalanyl-L-methionine + L-tyrosylglycylglycine
- SABIO-RK 13925: H2O + MET-enkephalin = Phe-Met + Tyr-Gly-Gly
